NBDY (Homo sapiens): relations recorded in Comparative Toxicogenomics Database
Pathway Commons computed the links between genes from records about chemicals. Many just mean that two genes share a chemical or a treatment in the cited papers.

NBDY changes the state of A1BG [PMID 23720494, 23896426]; A2M [PMID 23720494, 23896426]; ADRB2 [PMID 11752207, 16567806, 23720494]; AGT [PMID 23720494, 23896426]; AHSG [PMID 23720494, 23896426]; ALB [PMID 17034863, 23720494, 23896426]; ALDOA [PMID 14534351, 23720494]; ALG2 [PMID 18997320, 23720494]; AMBP [PMID 23720494, 23896426]; APCS [PMID 23720494, 23896426]; APLP1 [PMID 23720494, 24855651]; APLP2 [PMID 23720494, 24855651]; APOA1 [PMID 23720494, 23896426]; APOA2 [PMID 23720494, 23896426]; APOA4 [PMID 23720494, 23896426]; APOB [PMID 23720494, 23896426]; APOE [PMID 23720494, 23896426]; APOL1 [PMID 23720494, 23896426]; APP [PMID 15699049, 16266835, 16325427, 16404590, 16648635, 16674922 and 4 more]; ARNT [PMID 11739637, 23720494]; ASPA [PMID 17027983, 17194761, 23720494]; ATXN3 [PMID 17300980, 23720494]; BDKRB1 [PMID 11880373, 23720494]; BID [PMID 16606632, 23720494]; C1QB [PMID 23720494, 23896426].
NBDY changes the state of C1QC [PMID 23720494, 23896426]; C1R [PMID 23720494, 23896426]; C1S [PMID 23720494, 23896426]; C3 [PMID 23720494, 23896426]; C4B [PMID 23720494, 23896426]; C4BPA [PMID 23720494, 23896426]; C4BPB [PMID 23720494, 23896426]; C5 [PMID 23720494, 23896426]; C6 [PMID 23720494, 23896426]; C8A [PMID 23720494, 23896426]; C8B [PMID 23720494, 23896426]; C8G [PMID 23720494, 23896426]; CASP3 [PMID 16472982, 16799065, 19887557, 23720494, 29115570]; CASP9 [PMID 23720494, 29115570]; CCS [PMID 15736924, 23720494]; CDH1 [PMID 16844947, 23720494]; CFB [PMID 23720494, 23896426]; CFH [PMID 23720494, 23896426]; CFI [PMID 23720494, 23896426]; CLU [PMID 23720494, 23896426]; CP [PMID 23720494, 23896426]; CPN1 [PMID 23720494, 23896426]; CPN2 [PMID 23720494, 23896426]; CSNK2A1 [PMID 22317921, 23720494]; CTNNB1 [PMID 16844947, 23720494].
NBDY changes the state of CXCL8 [PMID 16606632, 23720494, 30635848]; DCD [PMID 23720494, 23896426]; DSP [PMID 23720494, 23896426]; EEF1A1 [PMID 14534351, 23720494]; ENO1 [PMID 14534351, 23720494]; ESR1 [PMID 14640689, 23720494]; F12 [PMID 23720494, 23896426]; F13B [PMID 23720494, 23896426]; F2 [PMID 23720494, 23896426]; FCN3 [PMID 23720494, 23896426]; FGA [PMID 23720494, 23896426]; FN1 [PMID 23720494, 23896426]; GAPDH [PMID 14534351, 23720494]; GCLC [PMID 23720494]; GH1 [PMID 12915731, 23720494]; GLRA1 [PMID 16842826, 23720494]; GSN [PMID 23720494, 23896426]; HBA1 [PMID 23720494, 23896426]; HBA2 [PMID 23720494, 23896426]; HBB [PMID 23720494, 23896426]; HBEGF [PMID 12972402, 23720494]; HDAC1 [PMID 16439135, 23720494]; HDAC4 [PMID 16439135, 23720494]; HDAC8 [PMID 16681389, 23720494]; HIF1A [PMID 11739637, 23720494].
NBDY changes the state of HMOX1 [PMID 17244614, 23720494]; HP [PMID 23720494, 23896426]; HPR [PMID 23720494, 23896426]; HPX [PMID 23720494, 23896426]; HRG [PMID 23720494, 23896426]; HRNR [PMID 23720494, 23896426]; HSF1 [PMID 16460681, 17244614, 23720494]; HSPA1A [PMID 16460681, 17244614, 23720494]; ICAM1 [PMID 16606632, 23720494]; IFNG [PMID 17150331, 23720494]; IGF1 [PMID 9648927, 23720494]; IGF1R [PMID 9648927, 23720494]; IGF2 [PMID 9648927, 23720494]; IGFALS [PMID 23720494, 23896426]; IGH [PMID 23720494, 23896426]; IGHA1 [PMID 23720494, 23896426]; IGHG1 [PMID 23720494, 23896426]; IGHG4 [PMID 23720494, 23896426]; IGHM [PMID 23720494, 23896426]; IGK [PMID 23720494, 23896426]; IGKV1-17 [PMID 23720494, 23896426]; IGKV3-20 [PMID 23720494, 23896426]; IGKV3D-15 [PMID 23720494, 23896426]; IGL [PMID 23720494, 23896426]; IGLV3-21 [PMID 23720494, 23896426].
NBDY changes the state of IKBKB [PMID 17029595, 23720494]; IL10 [PMID 17150331, 23720494]; IL1B [PMID 2107032, 8980878, 9368606, 23720494]; IL3 [PMID 1530641, 23720494]; IL6 [PMID 16606632, 23720494]; IL6ST [PMID 16606632, 23720494]; INS [PMID 16362452, 16969698, 23720494]; ITIH1 [PMID 23720494, 23896426]; ITIH2 [PMID 23720494, 23896426]; ITIH3 [PMID 23720494, 23896426]; ITIH4 [PMID 23720494, 23896426]; JCHAIN [PMID 23720494, 23896426]; JUP [PMID 23720494, 23896426]; KLK3 [PMID 17253189, 23720494]; KLKB1 [PMID 23720494, 23896426]; KNG1 [PMID 23720494, 23896426]; KRT1 [PMID 23720494, 23896426]; KRT10 [PMID 23720494, 23896426]; KRT14 [PMID 23720494, 23896426]; KRT16 [PMID 23720494, 23896426]; KRT2 [PMID 23720494, 23896426]; KRT5 [PMID 23720494, 23896426]; KRT6A [PMID 23720494, 23896426]; KRT9 [PMID 23720494, 23896426]; LATS1 [PMID 23720494, 35027733].
NBDY changes the state of LATS2 [PMID 23720494, 35027733]; LBP [PMID 23720494, 23896426]; MDM2 [PMID 16965791, 23720494]; MDM4 [PMID 16965791, 23720494]; MGMT [PMID 12549918, 12974631, 23720494]; MID1 [PMID 16529770, 23720494]; MMP3 [PMID 12972402, 23720494]; MMP9 [PMID 16606632, 17137715, 23720494]; MT1A [PMID 10548558, 20329713, 22242602, 23720494]; MT2A [PMID 1459136, 11087412, 15698955, 16460681, 17224279, 21883094 and 1 more]; MT3 [PMID 11087412, 11994011, 12081484, 12220637, 12405537, 12911326 and 8 more]; MTF1 [PMID 1459136, 16460681, 21883094, 23720494]; NFKBIA [PMID 17029595, 23720494]; NME1 [PMID 14534351, 23720494]; ORM2 [PMID 23720494, 23896426]; P4HB [PMID 14534351, 23720494]; PARP1 [PMID 15966574, 16472982, 16799065, 23377617, 23720494, 24275069 and 5 more]; PDIA3 [PMID 14534351, 23720494]; PGLYRP2 [PMID 14506276, 23720494, 23896426]; PLG [PMID 23720494, 23896426]; PON1 [PMID 23720494, 23896426]; PRDX1 [PMID 14534351, 23720494]; PRLR [PMID 12915731, 23720494]; PSPH [PMID 14534351, 23720494]; PTK2 [PMID 12107073, 15966574, 22523284, 23377617, 23720494, 27488460 and 1 more].
NBDY changes the state of PZP [PMID 23720494, 23896426]; S100A2 [PMID 17050004, 17239974, 23720494]; S100A7 [PMID 23720494, 23896426]; S100A8 [PMID 17050004, 23720494]; S100A9 [PMID 17050004, 23720494]; SELENOP [PMID 23720494, 23896426]; SEMG1 [PMID 16582407, 23720494]; SEMG2 [PMID 17253189, 23720494]; SERPINA1 [PMID 23720494, 23896426]; SERPINA3 [PMID 23720494, 23896426]; SERPINA4 [PMID 23720494, 23896426]; SERPINA5 [PMID 17253189, 23720494]; SERPINA6 [PMID 23720494, 23896426]; SERPIND1 [PMID 23720494, 23896426]; SHBG [PMID 23720494, 23896426]; SIVA1 [PMID 16683188, 23720494]; SLC15A1 [PMID 21712612, 23720494]; SLC39A7 [PMID 22317921, 23720494]; SLC5A1 [PMID 20073493, 23720494]; SOD1 [PMID 16583143, 17888947, 19325915, 23720494, 26694608]; SP1 [PMID 20073493, 23720494]; TF [PMID 17034863, 23720494, 23896426]; TNF [PMID 2107032, 8980878, 22171008, 23720494]; TNFAIP3 [PMID 21035309, 23720494]; TP53 [PMID 16768444, 16909841, 17327663, 23720494].
NBDY changes the state of TP73 [PMID 17170001, 23720494]; TPI1 [PMID 14534351, 23720494]; TRAF1 [PMID 21035309, 23720494]; TTR [PMID 17630783, 23720494, 23896426]; TUFM [PMID 14534351, 23720494]; VEGFA [PMID 16606632, 23720494]; VTN [PMID 23720494, 23896426]; XPA [PMID 10783332, 15265038, 17512921, 23720494, 28552776].
NBDY controls production of Zinc deficiency [PMID 23720494].
NBDY has its expression controlled by NOG [PMID 27188386].
NBDY is affected by Lactic Acid [PMID 30851411]; aflatoxin B1 [PMID 27153756]; benzo[a]pyrene [PMID 27901495, 30157460]; benzo[e]pyrene [PMID 30157460]; chloropicrin [PMID 26352163]; dorsomorphin [PMID 27188386]; methapyrilene [PMID 30157460]; phenylmercury acetate [PMID 26272509, 27188386]; temozolomide [PMID 31758290]; valproic acid [PMID 27188386, 29154799].